CLEC4M-VWF complex
Homo sapiens, CORUM

von Willebrand factor (VWF) is a plasma glycoprotein that mediates platelet adhesion and aggregation and acts as the carrier protein for factor VIII (FVIII). CLEC4M functions as a VWF clearance receptor by binding VWF and facilitating its internalization and targeting to early endosomes.

Functions: endocytosis
Drugs: We have not found any information about the effect of Caplacizumab on the CLEC4M-VWF complex.
Cell line: HEK293 cells
Purification: enzyme linked immunosorbent assay; fluorescence microscopy
Reference: PMID 23529928

Subunits (2):
- CLEC4M (C-type lectin domain family 4 member M): C-type lectin domain family 4 member M
- VWF (von Willebrand factor): von Willebrand factor
